xylazine
Type: synthetic organic

Targets:
α2A-adrenoceptor [ADRA2A] (agonist; pIC50 6.5; human; PMID 36101495)
α2A-adrenoceptor [ADRA2A] (agonist, partial agonist; pKi 4.9-5.7; human; PMID 9605427, 36101495)
α2B-adrenoceptor [ADRA2B] (agonist; pIC50 7.7; human; PMID 36101495)
α2B-adrenoceptor [ADRA2B] (agonist; pKi 5.2-5.7; human; PMID 9605427, 36101495)
α2C-adrenoceptor [ADRA2C] (agonist; pKi 4.8-5.9; human; PMID 9605427, 36101495)
α2C-adrenoceptor [ADRA2C] (agonist; pIC50 6.8; human; PMID 36101495)